EC 3.4.17.23: angiotensin-converting enzyme 2 (BRENDA) (part 8 of 10)
Reaction: angiotensin II + H2O = angiotensin-(1-7) + L-phenylalanine

Post-translational modification:
- glycoprotein; Homo sapiens, Rattus norvegicus [Warner 2005, Koitka 2008, Gutgsell 2022]
- glycoprotein (7 potential N-glycosylation sites); Homo sapiens [Tipnis 2000]
- glycoprotein (SARSCoV-2 receptor-binding domain (RBD) interacts with the N-linked glycan on Asn90 of ACE2. This interaction is mostly absent in the SARS-CoV-1 RBDACE2 complex. After removing N-linked glycans on ACE2, its mechanical binding strength with SARS-CoV-2 RBD decreases to a similar level of the SARS-CoV-1 RBD-ACE2 interaction); Homo sapiens [Cao 2021]
- glycoprotein (five glycans in ACE2 are in close proximity to the receptor-binding domain (RBD). N90, and to a lesser extent N322, of ACE2 establish contacts with RBD. N53 can form a large number of contacts with the RBD residues, whereas the RBD glycan N343 makes very few contacts with ACE2's head protein residues or glycans. Structural basis for the negative effect of glycan of N90 on receptor-binding domain (RBD) binding. Glycan N53 is involved in ACE2 homodimer and ACE2-RBD heterodimer contacts); Homo sapiens [Barros 2021]
- glycoprotein (the lager membraneous and smaller soluble enzyme forms are glycosylated); Cricetulus griseus [Iwata 2009]
- proteolytic modification (ACE2 is is shed from human airway epithelia, constitutive generation of soluble ACE2 is inhibited by ADAM17 inhibitor DPC 333, i.e. (2R)-2-[(3R)-3-amino-3(4-[2-methyl-(4-quinolinyl) methoxy] phenyl)-2-oxopyrrolidinyl]-N-hydroxy-4-methylpentanamide, but not by while ADAM10 inhibitor GI254023, while phorbol ester, ionomycin, endotoxin, and IL-1beta and TNFalpha acutely induce ACE2 release, thus, the regulation of ACE2 cleavage involves a disintegrin and metalloprotease 17, ADAM17, and ADAM10, overview. The ACE2 ectodomain regulates its release and residue L584 might be part of a putative sheddase recognition motif); Homo sapiens [Jia 2009]

Variants:
- ACE2 overexpression leads to markedly increased myocyte volume, assessed in primary rabbit myocytes; Oryctolagus cuniculus [Masson 2009]
- M2-mutant CHO cells, mutated in tumor necrosis factor alpha-converting enzyme, TACE, show reduced shedding of the ectodomain of ACE2 and increased release of the larger soluble enzyme form, compared to the smaller one, overview. Tandem mutation in the juxtamembrane region also causes a decreaee in the small soluble enzyme form; Cricetulus griseus [Iwata 2009]
- construction of a soluble truncated mutant enzyme lacking the transmembrane and cytosolic domains; Homo sapiens [Guy 2003, Tipnis 2000]
- construction of cytoplasmic tail deletion mutants by introduction of a stop codon at position amino acid 763. Construction of chimeric proteins containing portions of human ACE2 and portions of human CD4 or human beta-defensin-2, both showing loss of domain shedding; Homo sapiens [Jia 2009]
- construction of several transgenic linages with differential virological and immunological outcome of severe acute respiratory syndrome coronavirus infection in susceptible and resistant transgenic mice expressing human ACE2, overview. Transgenic lineages AC70 and AC22, representing those susceptible and resistant to the lethal SARS-CoV infection, respectively, are both permissive to SARS-CoV infection, causing elevated secretion of many inflammatory mediators within the lungs and brains, viral infection appears to be more intense in AC70 than in AC22 mice, especially in the brain, differential SARS-CoV-induced morbidity and mortality between AC70 and AC22 mice, overview; Homo sapiens [Yoshikawa 2009]
- generation of triple-transgenic-model mice with brain ACE2 overexpression on a chronically hypertensive, AngII-increased background. The transgenic mice show dramatically decreased baseline spontaneous baroreflex sensitivity and brain ACE2 activity compared with nontransgenic mice, whereas peripheral ACE2 activity/expression remains unaffected; Mus musculus [Xia 2009]
- overexpression of ACE 2 might have a protective effect by inhibiting cell growth and vascular endothelial growth factor a production in vitro; Homo sapiens [Feng 2010]
- overexpression of ACE2 favorably affects the pathological process of left ventricular remodeling after myocardial infarction by inhibiting ACE activity, reducing AngII levels and upregulating Ang(1-7) expression; Rattus norvegicus [Zhao 2010]
- overexpression of ACE2, by usage of a recombinant adeno-associated virus 6 delivery system, in myocardium of stroke-prone spontaneously hypertensive rats mediates onset of experimental severe cardiac fibrosis; Rattus norvegicus [Masson 2009]
- D206G (deleterious missense variant); Homo sapiens [Antony 2021]
- D355N (variant exhibits lower binding to SARS-CoV-2 S protein); Homo sapiens [Antony 2021]
- D38V (variant exhibits lower binding to SARS-CoV-2 S protein); Homo sapiens [Antony 2021]
- D509Yr (variant exhibits lower binding to SARS-CoV-2 S protein); Homo sapiens [Antony 2021]
- E23K (the variant in the binding region increases disease susceptibility towards SARS-CoV-2); Homo sapiens [Antony 2021]
- E329G variant shows a strong binding affinity with SARS-CoV-2 spike protein variants with very strong E329G-V483A, E329G-G476S, strong E329G-A419S, E329G-A348T and moderate E329G-S383C,E329G-F486L interaction; Homo sapiens [AlGhamdi 2022]
- E37K non-synonymous single nucleotide polymorphism; Homo sapiens [AlGhamdi 2022]
- F72V (variant exhibits lower binding to SARS-CoV-2 S protein); Homo sapiens [Antony 2021]
- G211R (deleterious missense variant); Homo sapiens [Antony 2021]
- G211R (missense variant, mutation affect protein structure and stability); Homo sapiens [Antony 2021]
- G326E (variant exhibits lower binding to SARS-CoV-2 S protein); Homo sapiens [Antony 2021]
- G352V (variant exhibits lower binding to SARS-CoV-2 S protein); Homo sapiens [Antony 2021]
- G726R non-synonymous single nucleotide polymorphism; Homo sapiens [AlGhamdi 2022]
- H345A (no activity with (7-methoxycoumarin-4-yl)acetyl-APK-2,4-dinitrophenyl); Homo sapiens [Guy 2005]
- H345L (no activity with (7-methoxycoumarin-4-yl)acetyl-APK-2,4-dinitrophenyl); Homo sapiens [Guy 2005]
- H34R (variant exhibits lower binding to SARS-CoV-2 S protein); Homo sapiens [Antony 2021]
- H378R (deleterious missense variant); Homo sapiens [Antony 2021]
- H378R (the variant in the binding region increases disease susceptibility towards SARS-CoV-2); Homo sapiens [Antony 2021]
- H378R non-synonymous single nucleotide polymorphism; Homo sapiens [AlGhamdi 2022]
- H505A (1.5% of wild-type activity with (7-methoxycoumarin-4-yl)acetyl-APK-2,4-dinitrophenyl as substrate); Homo sapiens [Guy 2005]
- H505L (no activity with (7-methoxycoumarin-4-yl)acetyl-APK-2,4-dinitrophenyl); Homo sapiens [Guy 2005]
- I21V (the variant in the binding region increases disease susceptibility towards SARS-CoV-2); Homo sapiens [Antony 2021]
- I468V (deleterious missense variant); Homo sapiens [Antony 2021]
- K26R (missense variant, mutation affect protein structure and stability); Homo sapiens [Antony 2021]
- K26R (the variant in the binding region increases disease susceptibility towards SARS-CoV-2); Homo sapiens [Antony 2021]
- K31R (variant exhibits lower binding to SARS-CoV-2 S protein); Homo sapiens [Antony 2021]
- K341R (deleterious missense variant); Homo sapiens [Antony 2021]
- K481Q (angiotensin I cleavage activity is 21% of wild-type activity, angiotensin II cleavage activity is 71.8% of wild-type activity); Homo sapiens [Rushworth 2008]
- K68E (variant exhibits lower binding to SARS-CoV-2 S protein); Homo sapiens [Antony 2021]
- L584A (the point mutation in the ACE2 ectodomain markedly attenuates shedding. The resultant ACE2-L584A mutant trafficks to the cell membrane and facilitates SARS-CoV entry into target cells); Homo sapiens [Jia 2009]
- L595V non-synonymous single nucleotide polymorphism; Homo sapiens [AlGhamdi 2022]
- L731F (deleterious missense variant); Homo sapiens [Antony 2021]
- M62V (variant exhibits lower binding to SARS-CoV-2 S protein); Homo sapiens [Antony 2021]
- N33I (variant exhibits lower binding to SARS-CoV-2 S protein); Homo sapiens [Antony 2021]
- N51S (variant exhibits lower binding to SARS-CoV-2 S protein); Homo sapiens [Antony 2021]
- N580A (the mutation in the ectodomain has no effect on sACE2 release); Homo sapiens [Jia 2009]
- N64K (the variant in the binding region increases disease susceptibility towards SARS-CoV-2); Homo sapiens [Antony 2021]
- N720D (missense variant, mutation affect protein structure and stability); Homo sapiens [Antony 2021]
- N720D non-synonymous single nucleotide polymorphism; Homo sapiens [AlGhamdi 2022]
- P263S non-synonymous single nucleotide polymorphism; Homo sapiens [AlGhamdi 2022]
- P284S non-synonymous single nucleotide polymorphism; Homo sapiens [AlGhamdi 2022]
- P583A (the mutation in the ectodomain has no effect on sACE2 release); Homo sapiens [Jia 2009]
- Q102P (the variant in the binding region increases disease susceptibility towards SARS-CoV-2); Homo sapiens [Antony 2021]
- Q35K (variant exhibits lower binding to SARS-CoV-2 S protein); Homo sapiens [Antony 2021]
- Q37K (variant exhibits lower binding to SARS-CoV-2 S protein); Homo sapiens [Antony 2021]
- Q388L (variant exhibits lower binding to SARS-CoV-2 S protein); Homo sapiens [Antony 2021]
- R169Q (angiotensin I cleavage activity is 5.2% of wild-type activity, angiotensin II cleavage activity is 1.1% of wild-type activity. The mutant enzyme does not show any activity with angiotensin I in the absence of chloride ions); Homo sapiens [Rushworth 2008]
- R169Q (as active as wild-type enzyme with (7-methoxycoumarin-4-yl)acetyl-APK-2,4-dinitrophenyl as substrate); Homo sapiens [Guy 2005]
- R169QK481QR514Q (angiotensin I cleavage activity is 53.2% of wild-type activity, angiotensin II cleavage activity is 203.4% of wild-type activity); Homo sapiens [Rushworth 2008]
- R219C (deleterious missense variant); Homo sapiens [Antony 2021]
- R219H (deleterious missense variant); Homo sapiens [Antony 2021]
- R273K (no activity with (7-methoxycoumarin-4-yl)acetyl-APK-2,4-dinitrophenyl); Homo sapiens [Guy 2005]
- R273Q (no activity with (7-methoxycoumarin-4-yl)acetyl-APK-2,4-dinitrophenyl); Homo sapiens [Guy 2005]
- R514Q (about 10% of wild-type activity with (7-methoxycoumarin-4-yl)acetyl-APK-2,4-dinitrophenyl as substrate); Homo sapiens [Guy 2005]
- R514Q (angiotensin I cleavage activity is 52% of wild-type activity, angiotensin II cleavage activity is 179.3% of wild-type activity, enhancement of angiotensin II cleavage is a result of a 2.5-fold increase in Vmax compared with the wild-type); Homo sapiens [Rushworth 2008]
- R582A (the mutation in the ectodomain has no effect on sACE2 release); Homo sapiens [Jia 2009]
- R697G (deleterious missense variant); Homo sapiens [Antony 2021]
- R768W non-synonymous single nucleotide polymorphism; Homo sapiens [AlGhamdi 2022]
- S19P (deleterious missense variant); Homo sapiens [Antony 2021]
- S19P (the variant in the binding region increases disease susceptibility towards SARS-CoV-2); Homo sapiens [Antony 2021]
- S547C (deleterious missense variant); Homo sapiens [Antony 2021]
- S563L non-synonymous single nucleotide polymorphism; Homo sapiens [AlGhamdi 2022]
- S692P (deleterious missense variant); Homo sapiens [Antony 2021]
- T27A (the variant in the binding region increases disease susceptibility towards SARS-CoV-2); Homo sapiens [Antony 2021]
- T92I (the variant in the binding region increases disease susceptibility towards SARS-CoV-2); Homo sapiens [Antony 2021]
- V581A (the mutation in the ectodomain has no effect on sACE2 release); Homo sapiens [Jia 2009]
- V604A (the mutation in the ectodomain has no effect on sACE2 release); Homo sapiens [Jia 2009]
- W271A (angiotensin I cleavage activity is 5.3% of wild-type activity, angiotensin II cleavage activity is 0.9% of wild-type activity. Lacks any significant chloride sensitivity with the substrate angiotensin I); Homo sapiens [Rushworth 2008]
- W459C non-synonymous single nucleotide polymorphism; Homo sapiens [AlGhamdi 2022]
- Y252N non-synonymous single nucleotide polymorphism; Homo sapiens [AlGhamdi 2022]
- Y50F (variant exhibits lower binding to SARS-CoV-2 S protein); Homo sapiens [Antony 2021]
- Y83H (variant exhibits lower binding to SARS-CoV-2 S protein); Homo sapiens [Antony 2021]

Subunits:
- ACE2 is a type I membrane-anchored protein with a catalytically active ectodomain, that undergoes shedding involving tumor necrosis factor alpha-converting enzyme, TACE; Mus musculus [Iwata 2009]
- ACE2 is a type I membrane-anchored protein with a catalytically active ectodomain, that undergoes shedding resulting in the smaller soluble enzyme form and involving tumor necrosis factor alpha-converting enzyme, TACE, mechanism, overview; Cricetulus griseus [Iwata 2009]
- the membraneous enzyme contains an ectodomain which is cleaved in the shedding process resulting in the stille active soluble enzyme form, regulation, overview; Homo sapiens [Jia 2009]
- homodimer; Homo sapiens [Barros 2021]
- monomer (1 * 87000, mass photometry, purified ACE2 ectodomain); Homo sapiens [Gutgsell 2022]
- tetramer (a super-potent tetravalent form of ACE2 is produced by protein engineering technology, that couples to the human immunoglobulin gamma1 Fc region, using a self-assembling, tetramerization domain from p53 protein. This high molecular weight Quad protein (ACE2-Fc-TD) retains binding to the SARS-CoV-2 receptor binding spike protein and can form a complex with the spike protein plus anti-viral antibodies. The ACE2-Fc-TD acts as a powerful decoy protein that out-performs soluble monomeric and dimeric ACE2 proteins and blocks both SARS-CoV-2 pseudovirus and SARS-CoV-2 virus infection with greatly enhanced efficacy); Homo sapiens [Miller 2021]

Molecular weight:
- 100000 Da (mass spectroscopy, full-length); Mus musculus [Xiao 2014]
- 27000 Da (SDS-PAGE); Mus musculus [Lambert 2008a]
- 42000 Da (His-tagged ACE219-367, SDS-PAGE); Felis silvestris [Guo 2008]
- 70000 Da (shedded ACE2 in proximal tubular cells); Mus musculus [Xiao 2014]
- 80000 Da (SDS-PAGE); Rattus norvegicus [Trask 2007]
- 87000 Da (gel filtration); Homo sapiens [Gutgsell 2022]
- 89600 Da (recombinant enzyme, MALDI-TOF mass spectrometry); Homo sapiens [Vickers 2002]
- 90000 Da (recombinant His-tagged enzyme, SDS-PAGE); Homo sapiens [Zhong 2008]
- 90000 Da (shedded ACE2 in proximal tubular cells); Mus musculus [Xiao 2014]
- 92000 Da (SDS-PAGE); Rattus norvegicus [Yamazato 2007]
- 92460 Da (DNA sequence determination); Homo sapiens [Tipnis 2000]

pH optimum:
- 6.5; Homo sapiens [Vickers 2002]
- 7; Homo sapiens [Yan 2003]
- 7 (assay at); Rattus norvegicus [Trask 2010]
- 7.4 (assay at); Homo sapiens, Cricetulus griseus [Tipnis 2000, Iwata 2009]
- 7.5 (assay at); Mus musculus, Rattus norvegicus [Fraga-Silva 2010]
- 8 (assay at); Homo sapiens [Huang 2003]

pH range:
- 4.5-8 (activity drops sharply at pH 8.0, substantial activity at pH 4.5-6.5, inactive at pH 9.0); Homo sapiens [Yan 2003]

Temperature optimum:
- 22 °C (room temperature, assay at); Homo sapiens [Vickers 2002]
- 37 °C (assay at); Homo sapiens, Cricetulus griseus [Yan 2003, Guy 2003, Tipnis 2000, Iwata 2009]
- 42 °C (assay at); Rattus norvegicus [Trask 2010]

Thermal stability:
- 22 °C (recombinant enzyme, at room temperature, stable for 6 h); Homo sapiens [Vickers 2002]

Stability:
- Zn2+ stabilizes; Homo sapiens [Vickers 2002]

Crystal structure:
- cryo-electron microscopy structure of ACE2 in complex with the SARS-CoV-2 Omicron variant spike protein reveals new salt bridges and hydrogen bonds formed by mutated residues Arg493, Ser496, and Arg498 in the receptor binding domain of spike protein. These interactions compensate for other Omicron mutations known to reduce ACE2 binding affinity, resulting in similar biochemical ACE2 binding affinities for the Delta and Omicron variants. Pseudoviruses that display the Omicron spike protein exhibit increased antibody evasion; Homo sapiens [Mannar 2022]
- crystal structure of a complex of soluble angiotensin-converting enzyme 2 (ACE2), residues 19 to 615 and SARS-CoV spike protein receptor binding domain (RBD), residues 306 to 575. Crystals in space group P21, a = 82.3 A, b = 119.4 A, c = 113.2 A, beta = 91.2°, with two complexes per asymmetric unit, are grown at room temperature from a mother liquor containing 24% polyethylene glycol 6000, 150 mM NaCl, 100 mM Tris at pH 8.2, and 10% ethylene glycol. The crystal structure at 2.9 A resolution of the RBD of the SARS-CoV spike protein bound with the peptidase domain of human ACE2 shows that the RBD presents a gently concave surface, which cradles the N-terminal lobe of the peptidase; Homo sapiens [Li 2005b]
- hanging drop vapor diffusion at 16-18°C, crystal structures of the native and inhibitor(MLN-4760)-bound forms of the ACE2 extracellular domains are solved to 2.2 and 3.0 A resolution, respectively; Homo sapiens [Towler 2004]
- hanging drop vapor diffusion at 16-18°C, crystal structures of the native and inhibitor-bound forms of the ACE2 extracellular domains are solved to 2.2 A and 3.0 A resolution; Homo sapiens [Towler 2004]
- interaction of ACE2 and the receptor-binding domain of SARS-CoV-2 spike protein. The omicron variant interacts with the ACE2 receptor with strong affinity involving unique amino acid residues than most of the SARS-CoV-2 variants suggesting increased infectivity and immune/vaccine evasion potential of the variant. The Lamda variant (C.37) interacts with ACE2 with higher affinity using identical receptor-binding domain residues as the omicron; Homo sapiens [Samanta 2022]
- modeling of the interaction with SARS-CoV-2 variants Delta plus, Iota, Kappa, Mu, Lambda, and C.1.2. Differences in the interactions between the RBD and hACE2 include hydrogen bonding, salt bridge interactions, non-bonded interactions, and binding free energy differences. All mutations in the spike protein increased the contagiousness of SARS-CoV-2 variants; Homo sapiens [Celik 2022]
- molecular dynamics simulations of differently glycosylated ACE2 variants and their interaction with SARS-CoV-2 spike protein. Presence of the glycans results in stronger and longer ranged interactions that get extended by a catch-slip mechanism between the glycans. The glycans also strengthen and extend the existing protein-protein interactions; Homo sapiens [Huang 2022]
- structure of the complex with SARS-CoV-2 receptor-binding domains of variants omicron and delta. The substitutions in omicron receptor-binding domian lead to changes of electrostatic charges. Compared with other variant receptor-binding domains, the binding surface of omicron receptor-binding domain has the largest-scale positive charge region. T478K, Q493R, and Q498R substitutions significantly increase positive changes, and E484A decreases the negative charges; Homo sapiens [Han 2022]
- structure of the SARS-CoV-2 chimeric receptor binding domain with human ACE2 complex. Residues Ser19, Gln24, Thr27, Phe28, His34, Glu35, Asp38, Tyr41, Gln42, Leu45, Tyr83, Asn330, Lys353, Gly354, Asp355, and Arg357 have a critical role in the binding regions. SARS-CoV has relatively similar interaction binding sites to SARS-CoV-2 except for Ser19, Leu45, Leu79, Gln325, Gly326, and Glu329 which are not involved in the interaction in SARS-CoV-2; Homo sapiens [Shahbazi 2022]
- the SARS-CoV-2 S/receptor-binding domain binding interface with ACE2 contains in total 17 residues of receptor-binding domain and 16 residues of ACE2 as interfacial residues in the protein-protein complex, forming H-bond, one salt bridge, and several van der Waals interactions. The receptor-binding domain of the spike protein has the highest affinity towards ACE2 in comparison to its two inhibitors B38 monoclonal antibody followed by Ty1 alpaca nanobody; Homo sapiens [Mishra 2022]

Cloning:
- 30 M HEK293 Freestyle cells are transfected with 293fectin combined with 30 mg of pFuse-based vectors containing the ACE2 construct; Homo sapiens, Rhinolophus sinicus, Felis catus, Cricetulus griseus, Mustela putorius, Bos taurus [Low-Gan 2021]
- ACE2 expressed in Chinese hamster ovary cells specifically binds to glutathione-S-transferase-calmodulin, but not glutathione-S-transferase alone; Homo sapiens [Lai 2009]
- ACE2 expression analysis; Homo sapiens [Lin 2010]
- ACE2 expression analysis by RT-PCR; Rattus norvegicus [Huang 2010]
- cloning and expression of a constitutively secreted form of ACE2, WKY rats are transduced with lentiviral vector containing shACE2. The plasma ACE2 levels could be increased by lentivector-mediated shACE2 gene transfer. This provides a tool to investigate the role of this enzyme in the development of the cardiovascular disease both through the role of hyperactivity of the RAS and through infectious agents; Homo sapiens [Huentelman 2004]
- cloning of the enzyme utilizing the murine cytomegalovirus immediate early gene promoter, MCMV Pr, in an adenoviral vector for ACE2 overexpression in rats as a gene therapy model. overview; Rattus norvegicus [Zhao 2010]
- development of a transgenic mouse model (syn-hACE2) where the full open reading frame of the human ACE2 gene is under the control of a synapsin promoter, allowing the hACE2 protein to be expressed specifically in neurons; Homo sapiens [Xia 2008]
- DNA and amino acid sequence determination, gene maps to choromosomal location Xp22, expression in CHO cells of the wild-type and of the soluble truncated mutant, the latter as c-Myc- and His-tagged protein; Homo sapiens [Tipnis 2000]
- expressed in CHO cells; Rattus norvegicus [Fukushi 2007]
- expressed in Escherichia coli BL21(DE3) cells; Felis silvestris [Guo 2008]
- expressed in HEK 293-T cells; Homo sapiens [Lew 2008]
- expressed in HEK-ACE2 cells; Homo sapiens [Lambert 2008b]
- expressed in the endothelial cell line Eahy926; Homo sapiens [Zhong 2008]
- expression in CHO cells; Cricetulus griseus [Iwata 2009]
- expression in CHO cells and polarized Madin-Darby canine kidney epithelial cells; Homo sapiens [Warner 2005]
- expression in E4 cells; Mus musculus [Iwata 2009]
- expression in HEK-293 cells; Homo sapiens [Rushworth 2008]
- expression in Spodoptera frugiperda Sf9 cells via infection with baculovirus; Homo sapiens [Vickers 2002]
- expression of a fusion of ACE2 to the Fc domain of IgG1; Homo sapiens [Huang 2022]
- expression of extracellular domain and wild-type, both as FLAG-tagged proteins, in Spodotera frugiperda Sf9 cells via baculovirus infection; Homo sapiens [Huang 2003]
- expression of recombinant ACE2 in P-selectin-transfected Chinese hamster ovary cells; Homo sapiens [Douglas 2004]
- expression of the mutant enzyme in CHO cells; Homo sapiens [Guy 2003]
- expression of wild-type and utant L584A ACE2 in HEK-293 cells; Homo sapiens [Jia 2009]
- gene ACE2, DNA sequence determination and analysis, expression in CHO K1 cells, secretion of the active enzyme from transfected cells by cleavage N-terminal to the transmembrane domain; Homo sapiens [Donoghue 2000]
- overexpression of ACE2, by usage of a recombinant adeno-associated virus 6 delivery system, in myocardium of stroke-prone spontaneously hypertensive rats, gene expression profiling, overview; Rattus norvegicus [Masson 2009]
- Sf21 cells via infection with baculovirus, mIgG-tagged protein; Homo sapiens [Yan 2003]

References:
[Yan 2003] Yan, Z.H.; Ren, K.J.; Wang, Y.; Chen, S.; Brock, T.A.; Rege, A.A. Development of intramolecularly quenched fluorescent peptides as substrates of angiotensin-converting enzyme 2 (2003), Anal. Biochem., 312, 141-147.
[Guy 2003] Guy, J.L.; Jackson, R.M.; Acharya, K.R.; Sturrock, E.D.; Hooper, N.M.; Turner, A.J. Angiotensin-converting enzyme-2 (ACE2): comparative modeling of the active site, specificity requirements, and chloride dependence (2003), Biochemistry, 42, 13185-13192.
[Donoghue 2000] Donoghue, M.; Hsieh, F.; Baronas, E.; Godbout, K.; Gosselin, M.; Stagliano, N.; Donovan, M.; Woolf, B.; Robison, K.; Jeyaseelan, R.; Breitbart, R.E.; Acton, S. A novel angiotensin-converting enzyme-related carboxypeptidase (ACE2) converts angiotensin I to angiotensin 1-9 (2000), Circ. Res., 87, E1-9.
[Tipnis 2000] Tipnis, S.R.; Hooper, N.M.; Hyde, R.J.; Christie, G.; Karran, E.; Turner, A.J. A humen homolog of angiotensin converting enzyme - cloning and functional expression as a captopril-insensitive carboxypeptidase (2000), J. Biol. Chem., 275, 33238-33243.
[Vickers 2002] Vickers, C.; Hales, P.; Kaushik, V.; Dick, L.; Gavin, J.; Tang, J.; Godbout, K.; Parsons, T.; Baronas, E.; Hsieh, F.; Acton, S.; Patane, M.; Nichols, A.; Tummino, P. Hydrolysis of biological peptides by human angiotensin-converting enzyme-related carboxypeptidase (2002), J. Biol. Chem., 277, 14838-14843.
[Huang 2003] Huang, L.; Sexton, D.J.; Skogerson, K.; Devlin, M.; Smith, R.; Sanyal, I.; Parry, T.; Kent, R.; Enright, J.; Wu, Q.L.; Conley, G.; DeOliveira, D.; Morganelli, L.; Ducar, M.; Wescott, C.R.; Ladner, R.C. Novel peptide inhibitors of angiotensin-converting enzyme 2 (2003), J. Biol. Chem., 278, 15532-15540.
[Douglas 2004] Douglas, G.C.; OBryan, M.K.; Hedger, M.P.; Lee, D.K.; Yarski, M.A.; Smith, A.I.; Lew, R.A. The novel angiotensin-converting enzyme (ACE) homolog, ACE2, is selectively expressed by adult Leydig cells of the testis (2004), Endocrinology, 145, 4703-4711.
[Guy 2005] Guy, J.L.; Jackson, R.M.; Jensen, H.A.; Hooper, N.M.; Turner, A.J. Identification of critical active-site residues in angiotensin-converting enzyme-2 (ACE2) by site-directed mutagenesis (2005), FEBS J., 272, 3512-3520.
[Warner 2005] Warner, F.J.; Lew, R.A.; Smith, A.I.; Lambert, D.W.; Hooper, N.M.; Turner, A.J. Angiotensin-converting enzyme 2 (ACE2), but not ACE, is preferentially localized to the apical surface of polarized kidney cells (2005), J. Biol. Chem., 280, 39353-39362.
[Huentelman 2004] Huentelman, M.J.; Zubcevic, J.; Katovich, M.J.; Raizada, M.K. Cloning and characterization of a secreted form of angiotensin-converting enzyme 2 (2004), Regul. Pept., 122, 61-67.
[Trask 2007] Trask, A.J.; Averill, D.B.; Ganten, D.; Chappell, M.C.; Ferrario, C.M. Primary role of angiotensin-converting enzyme-2 in cardiac production of angiotensin-(1-7) in transgenic Ren-2 hypertensive rats (2007), Am. J. Physiol. Heart Circ. Physiol., 292, H3019-H3024.
[Lambert 2008a] Lambert, D.W.; Hooper, N.M.; Turner, A.J. Angiotensin-converting enzyme 2 and new insights into the renin-angiotensin system (2008), Biochem. Pharmacol., 75, 781-786.
[Zhong 2008] Zhong, J.C.; Yu, X.Y.; Lin, Q.X.; Li, X.H.; Huang, X.Z.; Xiao, D.Z.; Lin, S.G. Enhanced angiotensin converting enzyme 2 regulates the insulin/Akt signalling pathway by blockade of macrophage migration inhibitory factor expression (2008), Br. J. Pharmacol., 153, 66-74.
[Koitka 2008] Koitka, A.; Cooper, M.E.; Thomas, M.C.; Tikellis, C. Angiotensin converting enzyme 2 in the kidney (2008), Clin. Exp. Pharmacol. Physiol., 35, 420-425.
[Lew 2008] Lew, R.A.; Warner, F.J.; Hanchapola, I.; Yarski, M.A.; Manohar, J.; Burrell, L.M.; Smith, A.I. Angiotensin-converting enzyme 2 catalytic activity in human plasma is masked by an endogenous inhibitor (2008), Exp. Physiol., 93, 685-693.
[Lambert 2008b] Lambert, D.W.; Clarke, N.E.; Hooper, N.M.; Turner, A.J. Calmodulin interacts with angiotensin-converting enzyme-2 (ACE2) and inhibits shedding of its ectodomain (2008), FEBS Lett., 582, 385-390.
[Yamazato 2007] Yamazato, M.; Yamazato, Y.; Sun, C.; Diez-Freire, C.; Raizada, M.K. Overexpression of angiotensin-converting enzyme 2 in the rostral ventrolateral medulla causes long-term decrease in blood pressure in the spontaneously hypertensive rats (2007), Hypertension, 49, 926-931.
[Fukushi 2007] Fukushi, S.; Mizutani, T.; Sakai, K.; Saijo, M.; Taguchi, F.; Yokoyama, M.; Kurane, I.; Morikawa, S. Amino acid substitutions in the s2 region enhance severe acute respiratory syndrome coronavirus infectivity in rat angiotensin-converting enzyme 2-expressing cells (2007), J. Virol., 81, 10831-10834.
[Guo 2008] Guo, H.; Guo, A.; Wang, C.; Yan, B.; Lu, H.; Chen, H. Expression of feline angiotensin converting enzyme 2 and its interaction with SARS-CoV S1 protein (2008), Res. Vet. Sci., 84, 494-496.
[Lai 2009] Lai, Z.W.; Lew, R.A.; Yarski, M.A.; Mu, F.T.; Andrews, R.K.; Smith, A.I. The identification of a calmodulin-binding domain within the cytoplasmic tail of angiotensin-converting enzyme-2 (2009), Endocrinology, 150, 2376-2381.
[Rushworth 2008] Rushworth, C.A.; Guy, J.L.; Turner, A.J. Residues affecting the chloride regulation and substrate selectivity of the angiotensin-converting enzymes (ACE and ACE2) identified by site-directed mutagenesis (2008), FEBS J., 275, 6033-6042.
[Towler 2004] Towler, P.; Staker, B.; Prasad, S.G.; Menon, S.; Tang, J.; Parsons,T.; Ryan, D.; Fisher, M.; Williams, D.; Dales, N.A.; Patane, M.A.; Pantoliano, M.W. ACE2 X-ray structures reveal a large hinge-bending motion important for inhibitor binding and catalysis (2004), J. Biol. Chem., 279, 17996-18007.
[Xia 2008] Xia, H.; Lazartigues, E. Angiotensin-converting enzyme 2 in the brain: properties and future directions (2008), J. Neurochem., 107, 1482-1494.
[Trask 2010] Trask, A.J.; Groban, L.; Westwood, B.M.; Varagic, J.; Ganten, D.; Gallagher, P.E.; Chappell, M.C.; Ferrario, C.M. Inhibition of angiotensin-converting enzyme 2 exacerbates cardiac hypertrophy and fibrosis in Ren-2 hypertensive rats (2010), Am. J. Hypertens., 23, 687-693.
[Iwata 2009] Iwata, M.; Silva Enciso, J.E.; Greenberg, B.H. Selective and specific regulation of ectodomain shedding of angiotensin-converting enzyme 2 by tumor necrosis factor alpha-converting enzyme (2009), Am. J. Physiol. Cell Physiol., 297, C1318-C1329.
[Jia 2009] Jia, H.P.; Look, D.C.; Tan, P.; Shi, L.; Hickey, M.; Gakhar, L.; Chappell, M.C.; Wohlford-Lenane, C.; McCray, P.B. Ectodomain shedding of angiotensin converting enzyme 2 in human airway epithelia (2009), Am. J. Physiol. Lung Cell Mol. Physiol., 297, L84-L96.
[Huang 2010] Huang, M.L.; Li, X.; Meng, Y.; Xiao, B.; Ma, Q.; Ying, S.S.; Wu, P.S.; Zhang, Z.S. Upregulation of angiotensin-converting enzyme (ACE) 2 in hepatic fibrosis by ACE inhibitors (2010), Clin. Exp. Pharmacol. Physiol., 37, e1-e6.
[Zhao 2010] Zhao, Y.; Yin, H.Q.; Yu, Q.T.; Qiao, Y.; Dai, H.Y.; Zhang, M.X.; Zhang, L.; Liu, Y.F.; Wang, L.C.; Liu, D.S.; Deng, B.P.; Zhang, Y.H.; Pang, C.M.; Song, H.D.; Qu, X.; Jiang, H.; Liu, C.X.; Lu, X.T.; Liu, B.; Gao, F.; Dong, B. ACE2 overexpression improves left ventricular remodeling and function in rats with myocardial infarction (2010), Hum. Gene Ther., 21, 1545-1554.
[Xia 2009] Xia, H.; Feng, Y.; Obr, T.D.; Hickman, P.J.; Lazartigues, E. Angiotensin II type 1 receptor-mediated reduction of angiotensin-converting enzyme 2 activity in the brain impairs baroreflex function in hypertensive mice (2009), Hypertension, 53, 210-216.
[Masson 2009] Masson, R.; Nicklin, S.A.; Craig, M.A.; McBride, M.; Gilday, K.; Gregorevic, P.; Allen, J.M.; Chamberlain, J.S.; Smith, G.; Graham, D.; Dominiczak, A.F.; Napoli, C.; Baker, A.H. Onset of experimental severe cardiac fibrosis is mediated by overexpression of angiotensin-converting enzyme 2 (2009), Hypertension, 53, 694-700.
[Yoshikawa 2009] Yoshikawa, N.; Yoshikawa, T.; Hill, T.; Huang, C.; Watts, D.M.; Makino, S.; Milligan, G.; Chan, T.; Peters, C.J.; Tseng, C.T. Differential virological and immunological outcome of severe acute respiratory syndrome coronavirus infection in susceptible and resistant transgenic mice expressing human angiotensin-converting enzyme 2 (2009), J. Virol., 83, 5451-5465.
[Fraga-Silva 2010] Fraga-Silva, R.A.; Sorg, B.S.; Wankhede, M.; Dedeugd, C.; Jun, J.Y.; Baker, M.B.; Li, Y.; Castellano, R.K.; Katovich, M.J.; Raizada, M.K.; Ferreira, A.J. ACE2 activation promotes antithrombotic activity (2010), Mol. Med., 16, 210-215.
[Feng 2010] Feng, Y.; Wan, H.; Liu, J.; Zhang, R.; Ma, Q.; Han, B.; Xiang, Y.; Che, J.; Cao, H.; Fei, X.; Qiu, W. The angiotensin-converting enzyme 2 in tumor growth and tumor-associated angiogenesis in non-small cell lung cancer (2010), Oncol. Rep., 23, 941-948.
[Lin 2010] Lin, C.S.; Pan, C.H.; Wen, C.H.; Yang, T.H.; Kuan, T.C. Regulation of angiotensin converting enzyme II by angiotensin peptides in human cardiofibroblasts (2010), Peptides, 31, 1334-1340.
[Xiao 2014] Xiao, F.; Zimpelmann, J.; Agaybi, S.; Gurley, S.B.; Puente, L.; Burns, K.D. Characterization of angiotensin-converting enzyme 2 ectodomain shedding from mouse proximal tubular cells (2014), PLoS ONE, 9, e85958.
[Li 2005b] Li, F.; Li, W.; Farzan, M.; Harrison, S.C. Structure of SARS coronavirus spike receptor-binding domain complexed with receptor (2005), Science, 309, 1864-1868 .
[Low-Gan 2021] Low-Gan, J.; Huang, R.; Kelley, A.; Jenkins, G.W.; McGregor, D.; Smider, V.V. Diversity of ACE2 and its interaction with SARS-CoV-2 receptor binding domain (2021), Biochem. J., 478, 3671-3684 .
[Antony 2021] Antony, P.; Vijayan, R. Role of SARS-CoV-2 and ACE2 variations in COVID-19 (2021), Biomed. J., 44, 235-244 .
[Cao 2021] Cao, W.; Dong, C.; Kim, S.; Hou, D.; Tai, W.; Du, L.; Im, W.; Zhang, X.F. Biomechanical characterization of SARS-CoV-2 spike RBD and human ACE2 protein-protein interaction (2021), Biophys. J., 120, 1011-1019 .
[Barros 2021] Barros, E.; Casalino, L.; Gaieb, Z.; Dommer, A.; Wang, Y.; Fallon, L.; Raguette, L.; Belfon, K.; Simmerling, C.; Amaro, R. The flexibility of ACE2 in the context of SARS-CoV-2 infection (2021), Biophys. J., 120, 1072-1084 .
[Miller 2021] Miller, A.; Leach, A.; Thomas, J.; McAndrew, C.; Bentley, E.; Mattiuzzo, G.; John, L.; Mirazimi, A.; Harris, G.; Gamage, N.; Carr, S.; Ali, H.; Van Montfort, R.; Rabbitts, T. A super-potent tetramerized ACE2 protein displays enhanced neutralization of SARS-CoV-2 virus infection (2021), Sci. Rep., 11, 10617 .
[Gutgsell 2022] Gutgsell, A.; Gunnarsson, A.; Forssen, P.; Gordon, E.; Fornstedt, T.; Geschwindner, S. Biosensor-enabled deconvolution of the avidity-induced affinity enhancement for the SARS-CoV-2 spike protein and ACE2 interaction (2022), Anal. Chem., 94, 1187-1194 .
[Huang 2022] Huang, Y.; Harris, B.; Minami, S.; Jung, S.; Shah, P.; Nandi, S.; McDonald, K.; Faller, R. SARS-CoV-2 spike binding to ACE2 is stronger and longer ranged due to glycan interaction (2022), Biophys. J., 121, 79-90 .
[Han 2022] Han, P.; Li, L.; Liu, S.; Wang, Q.; Zhang, D.; Xu, Z.; Han, P.; Li, X.; Peng, Q.; Su, C.; Huang, B.; Li, D.; Zhang, R.; Tian, M.; Fu, L.; Gao, Y.; Zhao, X.; Liu, K.; Qi, J.; Gao, G.F.; Wang, P. Receptor binding and complex structures of human ACE2 to spike RBD from omicron and delta SARS-CoV-2 (2022), Cell, 185, 630-640.e10 .
[Samanta 2022] Samanta, A.; Alam, S.; Ali, S.; Hoque, M. Analyzing the interaction of human ACE2 and RBD of spike protein of SARS-CoV-2 in perspective of Omicron variant (2022), EXCLI J., 21, 610-620 .
[Mishra 2022] Mishra, L.; Bandyopadhyay, T. Unbinding of hACE2 and inhibitors from the receptor binding domain of SARS-CoV-2 spike protein (2022), J. Biomol. Struct. Dyn., 2022, 1-20 .
[AlGhamdi 2022] AlGhamdi, N.A.; Alsuwat, H.S.; Borgio, J.F.; AbdulAzeez, S. Emerging of composition variations of SARS-CoV-2 spike protein and human ACE2 contribute to the level of infection in silico approaches (2022), J. Biomol. Struct. Dyn., 40, 2635-2646 .
[Shahbazi 2022] Shahbazi, B.; Mafakher, L.; Teimoori-Toolabi, L. Different compounds against Angiotensin-Converting Enzyme 2 (ACE2) receptor potentially containing the infectivity of SARS-CoV-2 an in silico study (2022), J. Mol. Model., 28, 82 .
[Celik 2022] Celik, I.; Khan, A.; Dwivany, F.; Fatimawal, F.; Wei, D.; Tallei, T. Computational prediction of the effect of mutations in the receptor-binding domain on the interaction between SARS-CoV-2 and human ACE2 (2022), Mol. Divers., FEHLT, 0000 .
[Mannar 2022] Mannar, D.; Saville, J.; Zhu, X.; Srivastava, S.; Berezuk, A.; Tuttle, K.; Marquez, A.; Sekirov, I.; Subramaniam, S. SARS-CoV-2 Omicron variant Antibody evasion and cryo-EM structure of spike protein-ACE2 complex (2022), Science, 375, 760-764 .